Dietary-retinyl-esters (cpd26964) in ModelSEED biochemistry

formula C21H29O2R, charge 0; SMILES *C(=O)OC/C=C(C)/C=C/C=C(C)/C=C/C1=C(C)CCCC1(C)C

Synonyms: a dietary all-trans-retinyl ester

MetaCyc Dietary-retinyl-esters

Consumed in:
- H2O + Dietary-retinyl-esters <=> H+ + Retinol + Long-Chain-Fatty-Acids (rxn23016, EC 3.1.1.3)
- H2O + Dietary-retinyl-esters <=> Retinol + Fatty-Acids (rxn43857)